Kinetic measurements of one enzymatic reaction
Homo sapiens: tryptophan 2,3-dioxygenase (EC 1.13.11.11), TDO2 (P48775). Source: A kinetic, spectroscopic, and redox study of human tryptophan 2,3-dioxygenase (PMID 18370401).
  forward direction; tissue liver
Homo sapiens: indoleamine 2,3-dioxygenase (EC 1.13.11.52), IDO1 (P14902). Source: Ligand and substrate migration in human indoleamine 2,3-dioxygenase (PMID 19767648).
  reverse direction
  forward direction
Oryctolagus cuniculus: indoleamine 2,3-dioxygenase (EC 1.13.11.52), G1SJI2. Source: Indoleamine 2,3-dioxygenase. Equilibrium studies of the tryptophan binding to the ferric, ferrous, and CO- bound enzymes (PMID 7354029).
  reverse direction; tissue meningioma cell

Reaction: Carbon monoxide + Enzyme-ferrous Fe(II) heme-Tryptophan complex <-> Enzyme-ferrous Fe(II) heme-CO-Tryptophan complex (SABIO-RK)